Regulon: L19_leader regulon
Species: Anoxybacillus flavithermus WK1
Database: RegPrecise 3
Biological process: Ribosome biogenesis
Regulator family: RF00556
Regulog: L19_leader - Bacillales
Regulator type: RNA regulatory element
Size: 1 genes in 1 operons
Method: comparative genomics reconstruction; positions are relative to the first gene's start codon

Regulated operons:
Operon rplS
  Element: AACGATGTTCCGCTG... at -36 (score 35.9)
  rplS (Aflv_1759): LSU ribosomal protein L19p
